RHEA:49580: cyclic pyranopterin monophosphate synthase (part 1 of 2)

Enzyme classification: EC 4.6.1.17, cyclic pyranopterin monophosphate synthase
Equation: (8S)-3',8-cyclo-7,8-dihydroguanosine 5'-triphosphate = cyclic pyranopterin phosphate + diphosphate
Left side:
- (8S)-3',8-cyclo-7,8-dihydroguanosine 5'-triphosphate [(8S)-3',8-cyclo-7,8-dihydroguanosine 5'-triphosphate(4−)]: CHEBI:131766; formula C10H12N5O14P3, charge -4; SMILES Nc1nc2c(c(=O)[nH]1)N[C@H]1N2[C@@H]2O[C@H](COP(=O)([O-])OP(=O)([O-])OP(=O)([O-])[O-])[C@]1(O)[C@H]2O
Right side:
- cyclic pyranopterin phosphate [precursor Z(1−)]: CHEBI:59648; formula C10H11N5O7P, charge -1; SMILES Nc1nc2c(c(=O)[nH]1)NC1C(=O)C3OP(=O)([O-])OCC3OC1N2
- diphosphate [diphosphate(3−)]: CHEBI:33019; formula HO7P2, charge -3; SMILES O=P([O-])([O-])OP(=O)([O-])O
Reaction SMILES (left to right): [H][C@]12NC3=C(N=C(N)NC3=O)N1[C@@H]1O[C@H](COP(=O)([O-])OP(=O)([O-])OP(=O)([O-])[O-])[C@]2(O)[C@H]1O>>NC1=NC2=C(NC3C(=O)C4OP(=O)([O-])OCC4OC3N2)C(=O)N1.O=P([O-])([O-])OP(=O)([O-])O
Status: approved, chemically balanced.
Gene Ontology function: GO:0061799 cyclic pyranopterin monophosphate synthase activity
Cross-references: EcoCyc RXN-17809; MetaCyc RXN-17809; KEGG R11372

Enzymes curated in Swiss-Prot (373 proteins, 367 organisms):
- Escherichia coli (strain K12): moaC, Cyclic pyranopterin monophosphate synthase (P0A738; experimental; PMID:25941396)
- Homo sapiens (Human): MOCS1, Molybdenum cofactor biosynthesis protein 1 (Q9NZB8; experimental; PMID:23627491, PMID:29368224)
- Staphylococcus aureus (strain NCTC 8325 / PS 47): moaC, Cyclic pyranopterin monophosphate synthase (Q2FVX9; experimental; PMID:23627491)
- Acidiphilium cryptum (strain JF-5): moaC, Cyclic pyranopterin monophosphate synthase (A5FXW0; by sequence model)
- Actinobacillus pleuropneumoniae serotype 3 (strain JL03): moaC, Cyclic pyranopterin monophosphate synthase (B0BNX3; by sequence model)
- Actinobacillus pleuropneumoniae serotype 5b (strain L20): moaC, Cyclic pyranopterin monophosphate synthase (A3N055; by sequence model)
- Actinobacillus pleuropneumoniae serotype 7 (strain AP76): moaC, Cyclic pyranopterin monophosphate synthase (B3GXC6; by sequence model)
- Actinobacillus succinogenes (strain ATCC 55618 / DSM 22257 / CCUG 43843 / 130Z): moaC, Cyclic pyranopterin monophosphate synthase (A6VPY1; by sequence model)
- Aeropyrum pernix (strain ATCC 700893 / DSM 11879 / JCM 9820 / NBRC 100138 / K1): moaC, Probable cyclic pyranopterin monophosphate synthase (Q9YCA4; by sequence model)
- Agrobacterium fabrum (strain C58 / ATCC 33970) (Agrobacterium tumefaciens (strain C58)): moaC, Cyclic pyranopterin monophosphate synthase (Q8UER6; by sequence model)
- Albidiferax ferrireducens (strain ATCC BAA-621 / DSM 15236 / T118) (Rhodoferax ferrireducens): moaC, Cyclic pyranopterin monophosphate synthase (Q21R65; by sequence model)
- Alcanivorax borkumensis (strain ATCC 700651 / DSM 11573 / NCIMB 13689 / SK2): moaC, Cyclic pyranopterin monophosphate synthase (Q0VQ23; by sequence model)
- Aliarcobacter butzleri (strain RM4018) (Arcobacter butzleri): moaC, Cyclic pyranopterin monophosphate synthase (A8EX06; by sequence model)
- Aliivibrio fischeri (strain ATCC 700601 / ES114) (Vibrio fischeri): moaC, Cyclic pyranopterin monophosphate synthase (Q5E6B0; by sequence model)
- Aliivibrio fischeri (strain MJ11) (Vibrio fischeri): moaC, Cyclic pyranopterin monophosphate synthase (B5FCP1; by sequence model)
- Aliivibrio salmonicida (strain LFI1238) (Vibrio salmonicida (strain LFI1238)): moaC, Cyclic pyranopterin monophosphate synthase (B6EGI3; by sequence model)
- Aquifex aeolicus (strain VF5): moaC, Cyclic pyranopterin monophosphate synthase (O66810; by similarity)
- Arabidopsis thaliana (Mouse-ear cress): CNX3, Cyclic pyranopterin monophosphate synthase (Q39056; by similarity)
- Archaeoglobus fulgidus (strain ATCC 49558 / DSM 4304 / JCM 9628 / NBRC 100126 / VC-16): moaC, Probable cyclic pyranopterin monophosphate synthase (O28132; by sequence model)
- Azorhizobium caulinodans (strain ATCC 43989 / DSM 5975 / JCM 20966 / LMG 6465 / NBRC 14845 / NCIMB 13405 / ORS 571): moaC, Cyclic pyranopterin monophosphate synthase (A8I831; by sequence model)
- Azospirillum brasilense: moaC, Cyclic pyranopterin monophosphate synthase (P26944; by similarity)
- Azotobacter vinelandii (strain DJ / ATCC BAA-1303): moaC, Cyclic pyranopterin monophosphate synthase (C1DPC3; by sequence model)
- Bacillus anthracis: moaC, Cyclic pyranopterin monophosphate synthase (Q81KM1; by sequence model)
- Bacillus anthracis (strain A0248): moaC, Cyclic pyranopterin monophosphate synthase (C3PBI3; by sequence model)
- Bacillus anthracis (strain CDC 684 / NRRL 3495): moaC, Cyclic pyranopterin monophosphate synthase (C3LA30; by sequence model)
- Bacillus cereus (strain 03BB102): moaC, Cyclic pyranopterin monophosphate synthase (C1EVZ1; by sequence model)
- Bacillus cereus (strain AH187): moaC, Cyclic pyranopterin monophosphate synthase (B7HSR1; by sequence model)
- Bacillus cereus (strain AH820): moaC, Cyclic pyranopterin monophosphate synthase (B7JSY7; by sequence model)
- Bacillus cereus (strain ATCC 10987 / NRS 248): moaC, Cyclic pyranopterin monophosphate synthase (Q72Z05; by sequence model)
- Bacillus cereus (strain ATCC 14579 / DSM 31 / CCUG 7414 / JCM 2152 / NBRC 15305 / NCIMB 9373 / NCTC 2599 / NRRL B-3711): moaC, Cyclic pyranopterin monophosphate synthase (Q816U4; by sequence model)
- Bacillus cereus (strain B4264): moaC, Cyclic pyranopterin monophosphate synthase (B7H782; by sequence model)
- Bacillus cereus (strain G9842): moaC, Cyclic pyranopterin monophosphate synthase (B7IKZ0; by sequence model)
- Bacillus cereus (strain Q1): moaC, Cyclic pyranopterin monophosphate synthase (B9J1C6; by sequence model)
- Bacillus cereus (strain ZK / E33L): moaC, Cyclic pyranopterin monophosphate synthase (Q632W7; by sequence model)
- Bacillus cytotoxicus (strain DSM 22905 / CIP 110041 / 391-98 / NVH 391-98): moaC, Cyclic pyranopterin monophosphate synthase (A7GTZ9; by sequence model)
- Bacillus licheniformis (strain ATCC 14580 / DSM 13 / JCM 2505 / CCUG 7422 / NBRC 12200 / NCIMB 9375 / NCTC 10341 / NRRL NRS-1264 / Gibson 46): moaC, Cyclic pyranopterin monophosphate synthase (Q65N05; by sequence model)
- Bacillus mycoides (strain KBAB4) (Bacillus weihenstephanensis): moaC, Cyclic pyranopterin monophosphate synthase (A9VL86; by sequence model)
- Bacillus pumilus (strain SAFR-032): moaC, Cyclic pyranopterin monophosphate synthase (A8FAF5; by sequence model)
- Bacillus subtilis (strain 168): moaC, Cyclic pyranopterin monophosphate synthase (O05520; by sequence model)
- Bacillus thuringiensis (strain Al Hakam): moaC, Cyclic pyranopterin monophosphate synthase (A0RJV9; by sequence model)
- Bacillus thuringiensis subsp. konkukian (strain 97-27): moaC, Cyclic pyranopterin monophosphate synthase (Q6HCF7; by sequence model)
- Bacillus velezensis (strain DSM 23117 / BGSC 10A6 / LMG 26770 / FZB42) (Bacillus amyloliquefaciens subsp. plantarum): moaC, Cyclic pyranopterin monophosphate synthase (A7Z200; by sequence model)
- Beijerinckia indica subsp. indica (strain ATCC 9039 / DSM 1715 / NCIMB 8712): moaC, Cyclic pyranopterin monophosphate synthase (B2IKL8; by sequence model)
- Bombyx mori (Silk moth): MOCS1, Molybdenum cofactor biosynthesis protein 1 (A0A1L7NVA6; by similarity)
- Bordetella avium (strain 197N): moaC, Cyclic pyranopterin monophosphate synthase (Q2KWG1; by sequence model)
- Bordetella bronchiseptica (strain ATCC BAA-588 / NCTC 13252 / RB50) (Alcaligenes bronchisepticus): moaC, Cyclic pyranopterin monophosphate synthase (Q7WMR0; by sequence model)
- Bordetella parapertussis (strain 12822 / ATCC BAA-587 / NCTC 13253): moaC, Cyclic pyranopterin monophosphate synthase (Q7WB92; by sequence model)
- Bordetella pertussis (strain Tohama I / ATCC BAA-589 / NCTC 13251): moaC, Cyclic pyranopterin monophosphate synthase (Q7VVF8; by sequence model)
- Bordetella petrii (strain ATCC BAA-461 / DSM 12804 / CCUG 43448 / CIP 107267 / Se-1111R): moaC, Cyclic pyranopterin monophosphate synthase (A9I042; by sequence model)
- Bos taurus (Bovine): MOCS1, Molybdenum cofactor biosynthesis protein 1 (Q1JQD7; by similarity)
- Bradyrhizobium diazoefficiens (strain JCM 10833 / BCRC 13528 / IAM 13628 / NBRC 14792 / USDA 110): moaC, Cyclic pyranopterin monophosphate synthase (P94328; by sequence model)
- Brevibacillus brevis (strain 47 / JCM 6285 / NBRC 100599): moaC, Cyclic pyranopterin monophosphate synthase (C0ZHP0; by sequence model)
- Brucella abortus (strain 2308): moaC, Cyclic pyranopterin monophosphate synthase (Q2YRR3; by sequence model)
- Brucella abortus (strain S19): moaC, Cyclic pyranopterin monophosphate synthase (B2S5Z2; by sequence model)
- Brucella abortus biovar 1 (strain 9-941): moaC, Cyclic pyranopterin monophosphate synthase (Q57CZ7; by sequence model)
- Brucella anthropi (strain ATCC 49188 / DSM 6882 / CCUG 24695 / JCM 21032 / LMG 3331 / NBRC 15819 / NCTC 12168 / Alc 37) (Ochrobactrum anthropi): moaC, Cyclic pyranopterin monophosphate synthase (A6X0K9; by sequence model)
- Brucella canis (strain ATCC 23365 / NCTC 10854 / RM-666): moaC, Cyclic pyranopterin monophosphate synthase (A9M5F5; by sequence model)
- Brucella melitensis biotype 1 (strain ATCC 23456 / CCUG 17765 / NCTC 10094 / 16M): moaC, Cyclic pyranopterin monophosphate synthase (Q8YHF9; by sequence model)
- Brucella melitensis biotype 2 (strain ATCC 23457): moaC, Cyclic pyranopterin monophosphate synthase (C0RJB2; by sequence model)
- Brucella ovis (strain ATCC 25840 / 63/290 / NCTC 10512): moaC, Cyclic pyranopterin monophosphate synthase (A5VQR6; by sequence model)
- Brucella suis (strain ATCC 23445 / NCTC 10510): moaC, Cyclic pyranopterin monophosphate synthase (B0CGU0; by sequence model)
- Brucella suis biovar 1 (strain 1330): moaC, Cyclic pyranopterin monophosphate synthase (Q8G0F3; by sequence model)
- Burkholderia ambifaria (strain ATCC BAA-244 / DSM 16087 / CCUG 44356 / LMG 19182 / AMMD) (Burkholderia cepacia (strain AMMD)): moaC, Cyclic pyranopterin monophosphate synthase (Q0BC82; by sequence model)
- Burkholderia ambifaria (strain MC40-6): moaC, Cyclic pyranopterin monophosphate synthase (B1YVX4; by sequence model)
- Burkholderia cenocepacia (strain ATCC BAA-245 / DSM 16553 / LMG 16656 / NCTC 13227 / J2315 / CF5610) (Burkholderia cepacia (strain J2315)): moaC, Cyclic pyranopterin monophosphate synthase (B4EBZ2; by sequence model)
- Burkholderia cenocepacia (strain HI2424): moaC, Cyclic pyranopterin monophosphate synthase (A0KA61; by sequence model)
- Burkholderia lata (strain ATCC 17760 / DSM 23089 / LMG 22485 / NCIMB 9086 / R18194 / 383): moaC, Cyclic pyranopterin monophosphate synthase (Q39DA3; by sequence model)
- Burkholderia multivorans (strain ATCC 17616 / 249): moaC, Cyclic pyranopterin monophosphate synthase (A9AFU0; by sequence model)
- Burkholderia orbicola (strain AU 1054): moaC, Cyclic pyranopterin monophosphate synthase (Q1BTX7; by sequence model)
- Burkholderia orbicola (strain MC0-3): moaC, Cyclic pyranopterin monophosphate synthase (B1JY03; by sequence model)
- Burkholderia vietnamiensis (strain G4 / LMG 22486) (Burkholderia cepacia (strain R1808)): moaC, Cyclic pyranopterin monophosphate synthase (A4JHJ1; by sequence model)
- Caenorhabditis elegans: moc-5, Molybdenum cofactor biosynthesis protein moc-5 (Q20624; by similarity)
- Campylobacter jejuni (strain RM1221): moaC, Cyclic pyranopterin monophosphate synthase (Q5HWL3; by sequence model)
- Campylobacter jejuni subsp. doylei (strain ATCC BAA-1458 / RM4099 / 269.97): moaC, Cyclic pyranopterin monophosphate synthase (A7H1U7; by sequence model)
- Campylobacter jejuni subsp. jejuni serotype O:2 (strain ATCC 700819 / NCTC 11168): moaC, Cyclic pyranopterin monophosphate synthase (Q9PIP3; by sequence model)
- Campylobacter jejuni subsp. jejuni serotype O:23/36 (strain 81-176): moaC, Cyclic pyranopterin monophosphate synthase (A1VXX6; by sequence model)
- Campylobacter jejuni subsp. jejuni serotype O:6 (strain 81116 / NCTC 11828): moaC, Cyclic pyranopterin monophosphate synthase (A8FK41; by sequence model)
- Campylobacter lari (strain RM2100 / D67 / ATCC BAA-1060): moaC, Cyclic pyranopterin monophosphate synthase (B9KEM3; by sequence model)
- Carboxydothermus hydrogenoformans (strain ATCC BAA-161 / DSM 6008 / Z-2901): moaC, Cyclic pyranopterin monophosphate synthase (Q3ADX7; by sequence model)
- Caulobacter sp. (strain K31): moaC, Cyclic pyranopterin monophosphate synthase (B0T229; by sequence model)
- Caulobacter vibrioides (strain ATCC 19089 / CIP 103742 / CB 15) (Caulobacter crescentus): moaC, Cyclic pyranopterin monophosphate synthase (Q9AC52; by sequence model)
- Caulobacter vibrioides (strain NA1000 / CB15N) (Caulobacter crescentus): moaC, Cyclic pyranopterin monophosphate synthase (B8GWX1; by sequence model)
- Cellvibrio japonicus (strain Ueda107) (Pseudomonas fluorescens subsp. cellulosa): moaC, Cyclic pyranopterin monophosphate synthase (B3PDN1; by sequence model)
- Cereibacter sphaeroides (strain ATCC 17023 / DSM 158 / JCM 6121 / CCUG 31486 / LMG 2827 / NBRC 12203 / NCIMB 8253 / ATH 2.4.1.) (Rhodobacter sphaeroides): moaC, Cyclic pyranopterin monophosphate synthase (Q9ZFA6; by sequence model)
- Cereibacter sphaeroides (strain ATCC 17025 / ATH 2.4.3) (Rhodobacter sphaeroides): moaC, Cyclic pyranopterin monophosphate synthase (A4WX66; by sequence model)
- Cereibacter sphaeroides (strain ATCC 17029 / ATH 2.4.9) (Rhodobacter sphaeroides): moaC, Cyclic pyranopterin monophosphate synthase (A3PHK6; by sequence model)
- Cereibacter sphaeroides (strain KD131 / KCTC 12085) (Rhodobacter sphaeroides): moaC, Cyclic pyranopterin monophosphate synthase (B9KMU9; by sequence model)
- Chlorobaculum tepidum (strain ATCC 49652 / DSM 12025 / NBRC 103806 / TLS) (Chlorobium tepidum): moaCB, Molybdenum cofactor biosynthesis bifunctional protein (P59014; by similarity)
- Chloroflexus aggregans (strain MD-66 / DSM 9485): moaC, Cyclic pyranopterin monophosphate synthase (B8G5X1; by sequence model)
- Chloroflexus aurantiacus (strain ATCC 29364 / DSM 637 / Y-400-fl): moaC, Cyclic pyranopterin monophosphate synthase (B9LKK2; by sequence model)
- Chloroflexus aurantiacus (strain ATCC 29366 / DSM 635 / J-10-fl): moaC, Cyclic pyranopterin monophosphate synthase (A9WG82; by sequence model)
- Chromobacterium violaceum (strain ATCC 12472 / DSM 30191 / JCM 1249 / CCUG 213 / NBRC 12614 / NCIMB 9131 / NCTC 9757 / MK): moaC, Cyclic pyranopterin monophosphate synthase (Q7NQ07; by sequence model)
- Citrobacter koseri (strain ATCC BAA-895 / CDC 4225-83 / SGSC4696): moaC, Cyclic pyranopterin monophosphate synthase (A8AJ02; by sequence model)
- Clostridium acetobutylicum (strain ATCC 824 / DSM 792 / JCM 1419 / IAM 19013 / LMG 5710 / NBRC 13948 / NRRL B-527 / VKM B-1787 / 2291 / W): moaC, Cyclic pyranopterin monophosphate synthase (Q97HL9; by sequence model)
- Clostridium botulinum (strain Alaska E43 / Type E3): moaC, Cyclic pyranopterin monophosphate synthase (B2V3T7; by sequence model)
- Clostridium botulinum (strain Eklund 17B / Type B): moaC, Cyclic pyranopterin monophosphate synthase (B2THM0; by sequence model)
- Clostridium perfringens (strain 13 / Type A): moaC, Cyclic pyranopterin monophosphate synthase (Q8XIN2; by sequence model)
- Clostridium perfringens (strain ATCC 13124 / DSM 756 / JCM 1290 / NCIMB 6125 / NCTC 8237 / Type A): moaC, Cyclic pyranopterin monophosphate synthase (Q0TNM7; by sequence model)
- Clostridium perfringens (strain SM101 / Type A): moaC, Cyclic pyranopterin monophosphate synthase (Q0SR96; by sequence model)
- Corynebacterium efficiens (strain DSM 44549 / YS-314 / AJ 12310 / JCM 11189 / NBRC 100395): moaC, Cyclic pyranopterin monophosphate synthase (Q8FU35; by sequence model)
- Corynebacterium glutamicum (strain ATCC 13032 / DSM 20300 / JCM 1318 / BCRC 11384 / CCUG 27702 / LMG 3730 / NBRC 12168 / NCIMB 10025 / NRRL B-2784 / 534): moaC, Cyclic pyranopterin monophosphate synthase (Q8NTU1; by sequence model)
- Corynebacterium glutamicum (strain R): moaC, Cyclic pyranopterin monophosphate synthase (A4QAK7; by sequence model)
- Cronobacter sakazakii (strain ATCC BAA-894) (Enterobacter sakazakii): moaC, Cyclic pyranopterin monophosphate synthase (A7MJ08; by sequence model)
- Cupriavidus metallidurans (strain ATCC 43123 / DSM 2839 / NBRC 102507 / CH34) (Ralstonia metallidurans): moaC, Cyclic pyranopterin monophosphate synthase (Q1LR54; by sequence model)
- Cupriavidus necator (strain ATCC 17699 / DSM 428 / KCTC 22496 / NCIMB 10442 / H16 / Stanier 337) (Ralstonia eutropha): moaC, Cyclic pyranopterin monophosphate synthase (Q0KE68; by sequence model)
- Cupriavidus pinatubonensis (strain JMP 134 / LMG 1197) (Cupriavidus necator (strain JMP 134)): moaC, Cyclic pyranopterin monophosphate synthase (Q475L1; by sequence model)
- Cupriavidus taiwanensis (strain DSM 17343 / BCRC 17206 / CCUG 44338 / CIP 107171 / LMG 19424 / R1) (Ralstonia taiwanensis (strain LMG 19424)): moaC, Cyclic pyranopterin monophosphate synthase (B2AHC7; by sequence model)
- Deinococcus geothermalis (strain DSM 11300 / CIP 105573 / AG-3a): moaC, Cyclic pyranopterin monophosphate synthase (Q1J1J3; by sequence model)
- Deinococcus radiodurans (strain ATCC 13939 / DSM 20539 / JCM 16871 / CCUG 27074 / LMG 4051 / NBRC 15346 / NCIMB 9279 / VKM B-1422 / R1): moaC, Cyclic pyranopterin monophosphate synthase (Q9RRC1; by sequence model)
- Delftia acidovorans (strain DSM 14801 / SPH-1): moaC, Cyclic pyranopterin monophosphate synthase (A9BQ97; by sequence model)
- Desulfatibacillum aliphaticivorans: moaC, Cyclic pyranopterin monophosphate synthase (B8FMV2; by sequence model)
- Desulfitobacterium hafniense (strain DSM 10664 / DCB-2): moaC, Cyclic pyranopterin monophosphate synthase (B8FNT2; by sequence model)
- Desulforamulus reducens (strain ATCC BAA-1160 / DSM 100696 / MI-1) (Desulfotomaculum reducens): moaC, Cyclic pyranopterin monophosphate synthase (A4J6S4; by sequence model)
- Desulforapulum autotrophicum (strain ATCC 43914 / DSM 3382 / VKM B-1955 / HRM2) (Desulfobacterium autotrophicum): moaC, Cyclic pyranopterin monophosphate synthase (C0QKG6; by sequence model)
- Desulfovibrio desulfuricans (strain ATCC 27774 / DSM 6949 / MB): moaC, Cyclic pyranopterin monophosphate synthase (B8J4F3; by sequence model)
- Dictyostelium discoideum (Social amoeba): mocs1, Molybdenum cofactor biosynthesis protein 1 (Q54NM6; by similarity)
- Dinoroseobacter shibae (strain DSM 16493 / NCIMB 14021 / DFL 12): moaC, Cyclic pyranopterin monophosphate synthase (A8LMJ8; by sequence model)
- Drosophila melanogaster (Fruit fly): Mocs1, Molybdenum cofactor biosynthesis protein 1 (Q8IQF1; by similarity)
- Ectopseudomonas mendocina (strain ymp) (Pseudomonas mendocina): moaC, Cyclic pyranopterin monophosphate synthase (A4XR36; by sequence model)
- Edwardsiella ictaluri (strain 93-146): moaC, Cyclic pyranopterin monophosphate synthase (C5B7H1; by sequence model)
- Enterobacter sp. (strain 638): moaC, Cyclic pyranopterin monophosphate synthase (A4W8C6; by sequence model)
- Erwinia tasmaniensis (strain DSM 17950 / CFBP 7177 / CIP 109463 / NCPPB 4357 / Et1/99): moaC, Cyclic pyranopterin monophosphate synthase (B2VBW5; by sequence model)
- Erythrobacter litoralis (strain HTCC2594): moaC, Cyclic pyranopterin monophosphate synthase (Q2NA95; by sequence model)
- Escherichia coli (strain 55989 / EAEC): moaC, Cyclic pyranopterin monophosphate synthase (B7LC65; by sequence model)
- Escherichia coli (strain ATCC 8739 / DSM 1576 / NBRC 3972 / NCIMB 8545 / WDCM 00012 / Crooks): moaC, Cyclic pyranopterin monophosphate synthase (B1IXI5; by sequence model)
- Escherichia coli (strain K12 / DH10B): moaC, Cyclic pyranopterin monophosphate synthase (B1X7B3; by sequence model)
- Escherichia coli (strain K12 / MC4100 / BW2952): moaC, Cyclic pyranopterin monophosphate synthase (C4ZXV5; by sequence model)
- Escherichia coli (strain SE11): moaC, Cyclic pyranopterin monophosphate synthase (B6I7T8; by sequence model)
- Escherichia coli (strain SMS-3-5 / SECEC): moaC, Cyclic pyranopterin monophosphate synthase (B1LM74; by sequence model)
- Escherichia coli (strain UTI89 / UPEC): moaC, Cyclic pyranopterin monophosphate synthase (Q1REE5; by sequence model)
- Escherichia coli O127:H6 (strain E2348/69 / EPEC): moaC, Cyclic pyranopterin monophosphate synthase (B7ULY0; by sequence model)
- Escherichia coli O139:H28 (strain E24377A / ETEC): moaC, Cyclic pyranopterin monophosphate synthase (A7ZJJ2; by sequence model)
- Escherichia coli O157:H7: moaC, Cyclic pyranopterin monophosphate synthase (P0A740; by sequence model)
- Escherichia coli O157:H7 (strain EC4115 / EHEC): moaC, Cyclic pyranopterin monophosphate synthase (B5YRM2; by sequence model)
- Escherichia coli O17:K52:H18 (strain UMN026 / ExPEC): moaC, Cyclic pyranopterin monophosphate synthase (B7NA83; by sequence model)
- Escherichia coli O1:K1 / APEC: moaC, Cyclic pyranopterin monophosphate synthase (A1A925; by sequence model)
- Escherichia coli O45:K1 (strain S88 / ExPEC): moaC, Cyclic pyranopterin monophosphate synthase (B7MGP1; by sequence model)
- Escherichia coli O6:H1 (strain CFT073 / ATCC 700928 / UPEC): moaC, Cyclic pyranopterin monophosphate synthase (P0A739; by sequence model)
- Escherichia coli O6:K15:H31 (strain 536 / UPEC): moaC, Cyclic pyranopterin monophosphate synthase (Q0TJR5; by sequence model)
- Escherichia coli O7:K1 (strain IAI39 / ExPEC): moaC, Cyclic pyranopterin monophosphate synthase (B7NNL3; by sequence model)
- Escherichia coli O8 (strain IAI1): moaC, Cyclic pyranopterin monophosphate synthase (B7M755; by sequence model)
- Escherichia coli O81 (strain ED1a): moaC, Cyclic pyranopterin monophosphate synthase (B7MQN7; by sequence model)
- Escherichia coli O9:H4 (strain HS): moaC, Cyclic pyranopterin monophosphate synthase (A7ZY39; by sequence model)
- Escherichia fergusonii (strain ATCC 35469 / DSM 13698 / CCUG 18766 / IAM 14443 / JCM 21226 / LMG 7866 / NBRC 102419 / NCTC 12128 / CDC 0568-73): moaC, Cyclic pyranopterin monophosphate synthase (B7LJX9; by sequence model)
- Geobacillus kaustophilus (strain HTA426): moaC, Cyclic pyranopterin monophosphate synthase (Q5L3F4; by sequence model)
- Geobacillus sp. (strain WCH70): moaC, Cyclic pyranopterin monophosphate synthase (C5D4E6; by sequence model)
- Geobacillus thermodenitrificans (strain NG80-2): moaC, Cyclic pyranopterin monophosphate synthase (A4IJU6; by sequence model)
- Geobacter metallireducens (strain ATCC 53774 / DSM 7210 / GS-15): moaC, Cyclic pyranopterin monophosphate synthase (Q39WU7; by sequence model)
- Geobacter sulfurreducens (strain ATCC 51573 / DSM 12127 / PCA): moaC, Cyclic pyranopterin monophosphate synthase (Q749N8; by sequence model)
- Geotalea uraniireducens (strain Rf4) (Geobacter uraniireducens): moaC, Cyclic pyranopterin monophosphate synthase (A5G7C7; by sequence model)
- Glaesserella parasuis serovar 5 (strain SH0165) (Haemophilus parasuis): moaC, Cyclic pyranopterin monophosphate synthase (B8F454; by sequence model)
- Haemophilus ducreyi (strain 35000HP / ATCC 700724): moaC, Cyclic pyranopterin monophosphate synthase (Q7VLN2; by sequence model)
- Haemophilus influenzae (strain 86-028NP): moaC, Cyclic pyranopterin monophosphate synthase (Q4QJS0; by sequence model)
- Haemophilus influenzae (strain ATCC 51907 / DSM 11121 / KW20 / Rd): moaC, Cyclic pyranopterin monophosphate synthase (P45310; by sequence model)
- Haemophilus influenzae (strain PittEE): moaC, Cyclic pyranopterin monophosphate synthase (A5UBK5; by sequence model)
- Haemophilus influenzae (strain PittGG): moaC, Cyclic pyranopterin monophosphate synthase (A5UFB3; by sequence model)
- Halalkalibacterium halodurans (strain ATCC BAA-125 / DSM 18197 / FERM 7344 / JCM 9153 / C-125) (Bacillus halodurans): moaC, Cyclic pyranopterin monophosphate synthase (Q9K8I3; by sequence model)
- Halobacterium salinarum (strain ATCC 29341 / DSM 671 / R1): moaC, Probable cyclic pyranopterin monophosphate synthase (B0R591; by sequence model)
- Halobacterium salinarum (strain ATCC 700922 / JCM 11081 / NRC-1) (Halobacterium halobium): moaC, Probable cyclic pyranopterin monophosphate synthase (Q9HQ89; by sequence model)
- Helicobacter hepaticus (strain ATCC 51449 / 3B1): moaC, Cyclic pyranopterin monophosphate synthase (Q7VK40; by sequence model)
- Helicobacter pylori (strain ATCC 700392 / 26695) (Campylobacter pylori): moaC, Cyclic pyranopterin monophosphate synthase (Q48260; by sequence model)
- Helicobacter pylori (strain DSM 105292 / G27): moaC, Cyclic pyranopterin monophosphate synthase (B5Z7G0; by sequence model)
- Helicobacter pylori (strain HPAG1): moaC, Cyclic pyranopterin monophosphate synthase (Q1CT72; by sequence model)
- Helicobacter pylori (strain J99 / ATCC 700824) (Campylobacter pylori J99): moaC, Cyclic pyranopterin monophosphate synthase (Q9ZL46; by sequence model)
- Helicobacter pylori (strain P12): moaC, Cyclic pyranopterin monophosphate synthase (B6JM29; by sequence model)
- Helicobacter pylori (strain Shi470): moaC, Cyclic pyranopterin monophosphate synthase (B2UT33; by sequence model)
- Heliobacterium modesticaldum (strain ATCC 51547 / Ice1): moaC, Cyclic pyranopterin monophosphate synthase (B0TI15; by sequence model)
- Herpetosiphon aurantiacus (strain ATCC 23779 / DSM 785 / 114-95): moaC, Cyclic pyranopterin monophosphate synthase (A9B327; by sequence model)
- Histophilus somni (strain 129Pt) (Haemophilus somnus): moaC, Cyclic pyranopterin monophosphate synthase (Q0I4B6; by sequence model)
- Histophilus somni (strain 2336) (Haemophilus somnus): moaC, Cyclic pyranopterin monophosphate synthase (B0UUN5; by sequence model)
- Jannaschia sp. (strain CCS1): moaC, Cyclic pyranopterin monophosphate synthase (Q28R69; by sequence model)
- Klebsiella pneumoniae subsp. pneumoniae (strain ATCC 700721 / MGH 78578): moaC, Cyclic pyranopterin monophosphate synthase (A6T6M7; by sequence model)
- Klebsiella variicola (strain 342) (Klebsiella pneumoniae): moaC, Cyclic pyranopterin monophosphate synthase (B5XYW4; by sequence model)
- Lactiplantibacillus plantarum (strain ATCC BAA-793 / NCIMB 8826 / WCFS1) (Lactobacillus plantarum): moaC, Cyclic pyranopterin monophosphate synthase (Q88WW9; by sequence model)
- Limosilactobacillus fermentum (strain NBRC 3956 / LMG 18251) (Lactobacillus fermentum): moaC, Cyclic pyranopterin monophosphate synthase (B2GCM0; by sequence model)
- Listeria innocua serovar 6a (strain ATCC BAA-680 / CLIP 11262): moaC, Cyclic pyranopterin monophosphate synthase (Q92CY3; by sequence model)
- Listeria monocytogenes serotype 4a (strain HCC23): moaC, Cyclic pyranopterin monophosphate synthase (B8DCG2; by sequence model)
- Listeria monocytogenes serotype 4b (strain CLIP80459): moaC, Cyclic pyranopterin monophosphate synthase (C1L1W7; by sequence model)
- Listeria monocytogenes serotype 4b (strain F2365): moaC, Cyclic pyranopterin monophosphate synthase (Q721C0; by sequence model)
- Listeria monocytogenes serovar 1/2a (strain ATCC BAA-679 / EGD-e): moaC, Cyclic pyranopterin monophosphate synthase (Q8Y871; by sequence model)
- Listeria welshimeri serovar 6b (strain ATCC 35897 / DSM 20650 / CCUG 15529 / CIP 8149 / NCTC 11857 / SLCC 5334 / V8): moaC, Cyclic pyranopterin monophosphate synthase (A0AHF9; by sequence model)
- Lysinibacillus sphaericus (strain C3-41): moaC, Cyclic pyranopterin monophosphate synthase (B1HQT3; by sequence model)
- Macrococcoides caseolyticum (strain JCSC5402) (Macrococcus caseolyticus): moaC, Cyclic pyranopterin monophosphate synthase (B9E9E3; by sequence model)
- Magnetococcus marinus (strain ATCC BAA-1437 / JCM 17883 / MC-1): moaC, Cyclic pyranopterin monophosphate synthase (A0L7R3; by sequence model)
